Automatic matches of the figure's words to Homo sapiens gene names (unchecked): NPY, SNAP25, TH, PNMT, CADPS, DBH

Caption: Schematic model illustrating constitutive vs. regulated secretory pathways (A), with B and C indicating magnifications of secretory granules to illustrate the catecholamine biosynthetic pathway (B) and the catecholamine-regulated secretory pathway (C). For most definitions of abbreviations, see . TYR, tyrosine; DOPA, dihydroxyphenylalanine; DA, dopamine; NE, norepinephrine; EPI, epinephrine; AADC, aromatic amino acid decarboxylase; NET, norepinephrine transporter; VAMP, vesicle-associated membrane protein; SCAMP, secretory carrier membrane protein; PNMT, phenylethanolamine N-methyltransferase; DBH, dopamine β-hydroxylase.
Paper: Differential expression of the regulated catecholamine secretory pathway in different hereditary forms of pheochromocytoma. Graeme Eisenhofer, et al. Am J Physiol Endocrinol Metab. 2008 Nov;295(5):E1223-E1233. PMC2584809, F6
Pathway figure: Schematic model illustrating constitutive vs
